# TreR regulon

Organism: Lactobacillus acidophilus NCFM
Source: RegPrecise 3
Regulator type: Transcription factor
Regulation mode: repressor
Size: 3 genes in 2 operons
Method: comparative genomics reconstruction; positions are relative to the first gene's start codon

Regulated operons:
- treR-treA. Sites: AAACTTGTATATACAAGTTG at -134 (score 6.6); TTACTTGTCTATACATTTAT at -56 (score 5.2). Genes: treR (LBA1013): Trehalose utilization transcriptional repressor TreR, GntR family; treA (LBA1014): Trehalose-6-phosphate hydrolase (EC 3.2.1.93).
- treP. Sites: ATAAATGTATAGACAAGTAA at -146 (score 5.4); CAACTTGTATATACAAGTTT at -68 (score 6.5). Genes: treP (LBA1012): Trehalose-specific PTS system, EIIABC component (EC 2.7.1.69).

Biological process: Trehalose utilization
Effector: Trehalose-6-phosphate
Regulator family: GntR/Others
Regulator locus tag: LBA1013
Regulog: TreR - Lactobacillaceae
